Candidate Homo sapiens genes, from OCR of the figure and alias matching: VEGFD, KDR, VEGFA, VEGFC, NOS3, SGCB, PGF, VEGFB

Caption: a | Vascular endothelial growth factor (VEGF) binding to its receptor on endothelial cells activates nitric oxide synthase (eNOS) to produce the diffusible signaling molecule NO. NO acts in an autocrine manner to stimulate endothelial cell growth and motility leading to angiogenesis. VEGF signaling via NO also contributes to increasing vascular permeability. NO diffuses into vessel walls, causing arterial vessels to relax and increase blood flow. NO also acts in a paracrine manner to prevent thrombosis by inhibiting platelet adhesion and aggregation. b | Different vascular activities of NO occur on different time scales. c | In endothelial cells, VEGF signaling through VEGFR2 activates the phosphatidyinositol 3-kinase (PI3K) pathway; Akt then phosphorylates human eNOS at Ser1177 , , activating eNOS and decreasing its calcium dependence. The kinase Src, which is activated by VEGF, also activates eNOS through two mechanisms: phosphorylation of Tyr, and phosphorylation of heat shock protein 90 (Hsp90), which then binds to eNOS and activates NO synthesis . Simultaneously, VEGFR2 signaling through phospholipase-Cγ (PLCγ) mobilizes intracellular Ca2+, which further activates eNOS in a calmodulin (CaM)-dependent manner, and increases AMP kinase (AMPK)-mediated eNOS phosphorylation at Ser1177161. NO produced by eNOS binds to the prosthetic heme on soluble guanylate cyclase (sGC) to stimulate cGMP synthesis, activating cGMP-dependent protein kinase (cGK-I) and cGMP-gated channels to regulate downstream targets that increase endothelial cell proliferation, migration, survival, and permeability. Additional parallel signaling through Src, Akt, and the protein kinase C-mitogen-activated protein kinase pathway (PKC-Raf1-MEK-ERK) synergizes with NO/cGMP signaling to support each of these endothelial cell responses. In VSMC and platelets, the same downstream pathways are activated by exogenous NO diffusing from endothelium.
Paper: Regulation of nitric oxide signaling by thrombospondin-1: implications for anti-angiogenic therapies. Jeff S. Isenberg, et al. Nat Rev Cancer. ;9(3):182-194. PMC2796182, F1a
Pathway figure: Regulation of nitric oxide signaling by thrombospondin-1: implications for anti-angiogenic therapies
